Reaction: H2O + Panose <-> beta-D-Glucose + Maltose (SABIO-RK)
MetaNetX Reaction: MNXR130215

Athelia rolfsii: glucan 1,4-alpha-glucosidase (EC 3.2.1.3). Source: Purification and properties of the raw-starch-digesting glucoamylases from Corticium rolfsii (PMID 9802217).
  - Panose + H2O => beta-D-Glucose + Maltose; rate law Michaelis-Menten; pH 4.5, 30 °C; Km(Panose) 0.0154 M, Vmax 0.02 g/(s g
  - H2O + Panose => beta-D-Glucose + Maltose; rate law Michaelis-Menten; pH 4.5, 30 °C; Km(Panose) 0.0172 M, Vmax 0.02167 g/(s g
  - Panose + H2O => Maltose + beta-D-Glucose; rate law Michaelis-Menten; pH 4.5, 30 °C; Km(Panose) 0.0167 M, Vmax 0.02667 g/(s g
  - H2O + Panose => beta-D-Glucose + Maltose; rate law Michaelis-Menten; pH 4.5, 30 °C; Km(Panose) 0.0169 M, Vmax 0.02667 g/(s g
Athelia rolfsii: glucan 1,4-alpha-glucosidase (EC 3.2.1.3), Q12596. Source: Purification and properties of the raw-starch-digesting glucoamylases from Corticium rolfsii (PMID 9802217).
  - Panose + H2O => beta-D-Glucose + Maltose; rate law Michaelis-Menten; pH 4.5, 30 °C; Km(Panose) 0.0158 M, Vmax 0.02167 g/(s g
Bacteroides thetaiotaomicron: glucan 1,4-alpha-glucosidase (EC 3.2.1.3).
  - Panose + H2O => Maltose + beta-D-Glucose; rate law Michaelis-Menten; recombinant; pH 6.5, 37 °C; kcat 160 ± 6.5 s^-1, Km(Panose) 0.00031 ± 3e-05 M, kcat/Km(Panose) 5.13e+05 M^-1 s^-1, concentration(unknown compound) 2.4e-09 to 1.2e-08 M